Regulon: TnrA regulon
Organism: Bacillus amyloliquefaciens FZB42
Source: RegPrecise 3
Regulator type: Transcription factor
Regulation mode: repressor (activator)
Size: 85 genes in 40 operons
Method: comparative genomics reconstruction; positions are relative to the first gene's start codon
Biological process: Nitrogen assimilation
Effector: NrgB, ammonium uptake protein; NrgA, ammonium uptake protein; Feedback-inhibited GlnA, glutamine synthetase
Regulator family: MerR
Regulator locus tag: RBAM_013130
Regulog: TnrA - Bacillales

Regulated operons:
- alsT. Site: TGTTAAAAGATCTAACA at -64 (score 4.8). Genes: alsT (RBAM_017940): Sodium/alanine symporter family protein.
- argC-argJ-argB-argD-carA-carB-argF. Site: TGTTAAATAATTTCACA at -38 (score 4.7). Genes: argC (RBAM_011190): N-acetyl-gamma-glutamyl-phosphate reductase (EC 1.2.1.38); argJ (RBAM_011200): Glutamate N-acetyltransferase (EC 2.3.1.35) / N-acetylglutamate synthase (EC 2.3.1.1); argB (RBAM_011210): Acetylglutamate kinase (EC 2.7.2.8); argD (RBAM_011220): Acetylornithine aminotransferase (EC 2.6.1.11); carA (RBAM_011230): Carbamoyl-phosphate synthase small chain (EC 6.3.5.5); carB (RBAM_011240): Carbamoyl-phosphate synthase large chain (EC 6.3.5.5); argF (RBAM_011250): Ornithine carbamoyltransferase (EC 2.1.3.3).
- glnQ-glnH-glnM-glnP. Site: TATCAGAAATTACGAAA at -123 (score 3.5). Genes: glnQ (RBAM_024530): Glutamine transport ATP-binding protein GlnQ (TC 3.A.1.3.2); glnH (RBAM_024540): Glutamine ABC transporter, periplasmic glutamine-binding protein (TC 3.A.1.3.2); glnM (RBAM_024550): Glutamine transport system permease protein GlnP (TC 3.A.1.3.2); glnP (RBAM_024560): Glutamine transport system permease protein GlnP (TC 3.A.1.3.2).
- glnR-glnA. Sites: TGTTAAGATTCCTTACA at -82 (score 4.3); TGACACAAAATATAACA at -59 (score 4.9). Genes: glnR (RBAM_017250): Transcriptional regulator of nitrogen excess response, MerR family; glnA (RBAM_017260): Glutamine synthetase type I (EC 6.3.1.2).
- gltA-gltB. Site: TGTCAGATTTTATGACC at -52 (score 5). Genes: gltA (RBAM_018620): Glutamate synthase [NADPH] large chain (EC 1.4.1.13); gltB (RBAM_018610): Glutamate synthase [NADPH] small chain (EC 1.4.1.13).
- gltC. Site: GGTCATAAAATCTGACA at -110 (score 5). Genes: gltC (RBAM_018630): Transcriptional regulator of glutamate biosynthesis (LysR family).
- ilvB-ilvH-ilvC-leuA-leuB-leuC-leuD. Site: TGTAATAAAATGTGACA at -611 (score 5.2). Genes: ilvB (RBAM_025370): Acetolactate synthase large subunit (EC 2.2.1.6); ilvH (RBAM_025360): Acetolactate synthase small subunit (EC 2.2.1.6); ilvC (RBAM_025350): Ketol-acid reductoisomerase (EC 1.1.1.86); leuA (RBAM_025340): 2-isopropylmalate synthase (EC 2.3.3.13); leuB (RBAM_025330): 3-isopropylmalate dehydrogenase (EC 1.1.1.85); leuC (RBAM_025320): 3-isopropylmalate dehydratase large subunit (EC 4.2.1.33); leuD (RBAM_025310): 3-isopropylmalate dehydratase small subunit (EC 4.2.1.33).
- nagA-nagB-nagR. Site: AGTTATATTTTATCACT at -129 (score 3.9). Genes: nagA (RBAM_032200): N-acetylglucosamine-6-phosphate deacetylase (EC 3.5.1.25); nagB (RBAM_032210): Glucosamine-6-phosphate deaminase (EC 3.5.99.6); nagR (RBAM_032220): Transcriptional regulator of N-Acetylglucosamine utilization, GntR family.
- nasB-nasC. Site: TGTAAGATAATGCGACA at -100 (score 4.8). Genes: nasB (RBAM_003530): Nitrite reductase [NAD(P)H] large subunit (EC 1.7.1.4); nasC (RBAM_003520): Assimilatory nitrate reductase large subunit (EC:1.7.99.4).
- nasD-nasE-nasF. Site: TGTTACATTTCATAACA at -84 (score 4.9). Genes: nasD (RBAM_003510): Nitrite reductase [NAD(P)H] large subunit (EC 1.7.1.4); nasE (RBAM_003500): Nitrite reductase [NAD(P)H] small subunit (EC 1.7.1.4); nasF (RBAM_003490): Uroporphyrinogen-III methyltransferase (EC 2.1.1.107) / Uroporphyrinogen-III synthase (EC 4.2.1.75).
- nasA. Site: TGTCGCATTATCTTACA at -97 (score 4.8). Genes: nasA (RBAM_003540): Nitrate/nitrite transporter.
- nrgA-nrgB. Site: TGTCAGATAACCTTACA at -98 (score 5.2). Genes: nrgA (RBAM_033680): Ammonium transporter; nrgB (RBAM_033690): Nitrogen regulatory protein P-II.
- appD-appF-appA-appB-appC. Site: TGTAATAATATACAACT at -101 (score 4.1). Genes: appD (RBAM_011360): Oligopeptide ABC transporter (ATP-binding protein); appF (RBAM_011370): oligopeptide ABC transporter (ATP-binding protein); appA (RBAM_011380): Oligopeptide ABC transporter (substrate-binding); appB (RBAM_011390): Oligopeptide ABC transporter (permease); appC (RBAM_011400): Oligopeptide ABC transporter (permease).
- oppA-oppB-oppC-oppD-oppF. Site: TGACAGAAAAACTGACC at -231 (score 4.3). Genes: oppA (RBAM_011430): Oligopeptide ABC transporter (binding lipoprotein); oppB (RBAM_011440): Oligopeptide ABC transporter (permease); oppC (RBAM_011450): Oligopeptide ABC transporter (permease); oppD (RBAM_011460): Oligopeptide ABC transporter (ATP-binding protein); oppF (RBAM_011470): Oligopeptide ABC transporter (ATP-binding protein).
- pel. Site: TGTAATAAATTGGAACA at -40 (score 4.4). Genes: pel (RBAM_007720): Pectate lyase precursor (EC 4.2.2.2).
- pucH. Site: TGTGATAAAAACTGACA at -50 (score 4.9). Genes: pucH (RBAM_029500): Allantoinase (EC 3.5.2.5).
- pucR. Site: TGTCAGTTTTTATCACA at -146 (score 4.9). Genes: pucR (RBAM_029510): Transcriptional regulator of the purine degradation operon, PucR family.
- recO. Site: TGTGAGATTACCTCACA at -310 (score 4.9). Genes: recO (RBAM_023580): DNA recombination and repair protein RecO.
- tnrA. Sites: TGTCAATTTTTCTGCCG at -124 (score 4.1); CGTCAGAAAACCTGACA at -81 (score 4.8). Genes: tnrA (RBAM_013130): Transcriptional regulator of nitrogen assimilation, MerR family.
- ureA-ureB-ureC. Sites: TGTTATGAGAAATGACA at -308 (score 4.2); TGTAACCTTTCTTCACA at -203 (score 3.9). Genes: ureA (RBAM_033830): Urease gamma subunit (EC 3.5.1.5); ureB (RBAM_033820): Urease beta subunit (EC 3.5.1.5); ureC (RBAM_033810): Urease alpha subunit (EC 3.5.1.5).
- yclG. Site: TGTTATATTATCTGACT at -121 (score 4.9). Genes: yclG (RBAM_003850): Pectate lyase family protein.
- lamB-ycsG-ycsI-kipI-kipA-kipR. Site: TGGTAGGTTTTCTGACA at -137 (score 4.9). Genes: lamB (RBAM_004280): Lactam utilization protein LamB; ycsG (RBAM_004290): Permease (transport protein); ycsI (RBAM_004300): Hypothetical protein; kipI (RBAM_004310): Allophanate hydrolase 2 subunit 1 (EC 3.5.1.54); kipA (RBAM_004320): Allophanate hydrolase 2 subunit 2 (EC 3.5.1.54); kipR (RBAM_004330): Transcriptional regulator of initiation of developmental transcription at the onset of sporulation, IclR family.
- ydaB. Site: AGAAAGAAAATCTGACA at -54 (score 4.5). Genes: ydaB (RBAM_004400): Long-chain-fatty-acid--CoA ligase (EC 6.2.1.3).
- ykzB-ykoL. Sites: TGTCAGGTTTTCTGACG at -130 (score 4.8); CGGCAGAAAAATTGACA at -87 (score 4.1). Genes: ykzB (RBAM_013140): Hypothetical protein; ykoL (RBAM_013150): Hypothetical protein.
- yodF. Site: TGTGATCTTATCTGACA at -261 (score 4.9). Genes: yodF (RBAM_019340): Na+/solute symporter.
- ysnE. Sites: TTGAACATTTTGTTACA at -210 (score 4.1); TGTCACATTTCCGGACA at -85 (score 4.3). Genes: ysnE (RBAM_035380): GNAT family acetyltransferase.
- yttA. Site: TGTAAGATAAAGAAAAA at -26 (score 3.6). Genes: yttA (RBAM_032990): Hypothetical protein.
- yuiA-yuiB-yuiC. Site: TGTTACATATTCTGACT at -76 (score 4.8). Genes: yuiA (RBAM_029140): Uncharacterized conserved protein contain two CXXC motifs; yuiB (RBAM_029130): Hypothetical protein; yuiC (RBAM_029120): Hypothetical protein.
- yumC. Sites: TGAAATGAAATATAAAA at -229 (score 3.9); TGTTATAATTAATAACA at -42 (score 4.9). Genes: yumC (RBAM_029160): Thioredoxin reductase (EC 1.8.1.9).
- yvgT. Site: CGTCAGAAAATTTAACA at -37 (score 4.8). Genes: yvgT (RBAM_030630): Hypothetical membrane protein.
- ywdI-ywdJ-ywdK. Site: CGTCAGAAAAAATAACA at -92 (score 4.7). Genes: ywdI (RBAM_035200): Hypothetical protein; ywdJ (RBAM_035190): Xanthine permease; ywdK (RBAM_035180): Uncharacterized small membrane protein.
- rpiB-ywlG. Site: TGTCAGAAAATCTGCAA at -131 (score 4.7). Genes: rpiB (RBAM_034080): Ribose 5-phosphate isomerase B (EC 5.3.1.6); ywlG (RBAM_034070): Hypothetical protein ywlG.
- ywrD. Site: TGTGAGATTTTCTTTCA at -78 (score 4.9). Genes: ywrD (RBAM_033270): Gamma-glutamyltranspeptidase (EC 2.3.2.2).
- yycC-yycA. Site: TGTCATATCCTCTTACG at -64 (score 4.1). Genes: yycC (RBAM_037500): Hypothetical protein; yycA (RBAM_037510): Putative glycosyl transferase.
- ykgA. Sites: GGTTAGATATTCTCTCA at -86 (score 4.4); TTTCATTATTCATCACA at -63 (score 3.7). Genes: ykgA (RBAM_012870): Arginine deiminase (EC 3.5.3.6).
- rapJ. Site: TATGATAAAATATAACA at -48 (score 4.4). Genes: rapJ (RBAM_003080): Response regulator aspartate phosphatase I (EC 3.1.-.-).
- yxkC. Site: CTATAGGTTATTTTACA at -68 (score 3.3). Genes: yxkC (RBAM_036070): Hypothetical protein.
- yclF. Sites: CTTTAAATTTTATTAAA at -211 (score 3.4); AGTCAGATAATATAACA at -174 (score 4.9). Genes: yclF (RBAM_003840): Di-tripeptide-proton ABC symporter.
- pucI. Site: TGTAAGGAAAACGTACA at -32 (score 3.9). Genes: pucI (RBAM_033650): Allantoin permease.
- gabP. Site: TGTCATATTTTCTTACA at -100 (score 5.4). Genes: gabP (RBAM_006710): Gamma-aminobutyrate (GABA) permease.
